MNXR144907: sn-glycerol 3-phosphate:ubiquinone oxidoreductase

Reaction: ubiquinol-2 (MNXM13204) + dihydroxyacetone phosphate (MNXM77) = sn-glycerol 3-phosphate (MNXM66) + ubiquinone-2 (MNXM723089)
Mass and charge balanced.
Compounds:
- ubiquinol-2 (MNXM13204; chebi:167578), C19H28O4, charge 0, SMILES COC1=C(O)C(C)=C(C/C=C(\C)CCC=C(C)C)C(O)=C1OC
- dihydroxyacetone phosphate (MNXM77; chebi:57642), C3H5O6P, charge -2, SMILES O=C(CO)COP(=O)([O-])[O-]
- sn-glycerol 3-phosphate (MNXM66; chebi:57597), C3H7O6P, charge -2, SMILES O=P([O-])([O-])OC[C@H](O)CO
- ubiquinone-2 (MNXM723089; chebi:46372), C19H26O4, charge 0, SMILES COC1=C(OC)C(=O)C(C/C=C(\C)CCC=C(C)C)=C(C)C1=O
EC numbers: 1.1.5.3 (glycerol-3-phosphate dehydrogenase)

The same reaction in each source database:
- ModelSEED rxn14017 (sn-glycerol 3-phosphate:ubiquinone oxidoreductase; R08657): Glycerol-3-phosphate + Q = Glycerone-phosphate + QH2
